PIAS2: pathway-derived functional interactions
Reactome functional interaction network. Organism: Homo sapiens.

PIAS2 acts on [activation, catalysis] MDM2, SUMO1.
PIAS2 acts on [catalysis] AR, HIC1, NR5A2, PARK7, PPARG, RORA, SUMO2, SUMO3, SUZ12, THRA, UBE2I, XRCC4.
PIAS2 acts on and is inhibited (-) by [activation, inhibition] EGR2, HOXB3.
PIAS2 is acted on by [expression control] E2F1.
PIAS2 is functionally linked, without direction, to [same complex, shared input] STAT4.
PIAS2 is functionally linked, without direction, to [same reaction] ASH2L, DPY30, EP300, H3-3A, H3C1, H3C15, H4C1, HOXB1, KDM6A, KMT2C, KMT2D, MEIS1, NCOA3, NCOA6, PAGR1, PAXIP1, PBX1, PIAS1, PKNOX1, POLR2A, POLR2B, POLR2C, POLR2D, POLR2E, POLR2F, POLR2G, POLR2H, POLR2I, POLR2J, POLR2K, POLR2L, RARA, RARG, RBBP5, RXRA, WDR5.